One subsystem of Yilmaz2016 - Genome scale metabolic model - Caenorhabditis elegans (iCEL1273) (BioModels MODEL1604210000), a genome-scale metabolic model of Caenorhabditis elegans: 8 reactions and 8 genes.

1. 3-Phospho-5-adenylyl sulfate 3-phosphohydrolase
   H2O + 3'-Phosphoadenylyl sulfate -> Adenosine 5'-phosphosulfate + Phosphate  (cytosol)
   Genes: bpnt-1 or gpap-1

2. Sulfite:ferricytochrome-c oxidoreductase
   2 Ferricytochrome c [mitochondria] + H2O [cytosol] + Sulfite [cytosol] -> 2 Ferrocytochrome C [mitochondria] + 2 H+ [cytosol] + Sulfate [cytosol]
   Genes: suox-1

3. Sulfide:quinone oxidoreductase
   Hydrogen sulfide + Ubiquinone -> Sulfur + Ubiquinol  (mitochondria)
   Genes: sqrd-1

4. sulfur dioxygenase
   Sulfur + O2 + H2O -> Sulfite + 2 H+  (mitochondria)
   Genes: ethe-1

5. Thiosulfate:thiol sulfurtransferase
   Sulfite + Hydrogen sulfide + Oxidized glutathione <-> Thiosulfate + 2 Reduced glutathione  (mitochondria)
   Genes: unknown gene

6. Thiosulfate oxidation (cytochrome c reducing)
   Thiosulfate + 5 H2O + 8 Ferricytochrome c -> 2 Sulfate + 8 Ferrocytochrome C + 10 H+  (mitochondria)
   Genes: cyc-2.1 or cyc-2.2

7. Sulfite:oxygen oxidoreductase
   Sulfite [cytosol] + O2 [mitochondria] + H2O [cytosol] -> Sulfate [cytosol] + Hydrogen peroxide [mitochondria]
   Genes: suox-1

8. sulfide transport to and from mitochondrion
   Hydrogen sulfide [mitochondria] <-> Hydrogen sulfide [cytosol]
   Genes: ND

Subsystem: Sulfur metabolism